Candidate Caenorhabditis elegans genes, from OCR of the figure and alias matching: endu-2, hda-1, ctps-1

Caption: Proposed role of ENDU-2 and its interaction with CTPS-1 in regulating nucleotide metabolism and germ cell proliferation. In response to nucleotide deprivation and genotoxic stress in the intestine of Caenorhabditis elegans, ENDU-2 shuts down germline proliferation via inhibiting the phosphorylation of CTPS-1 by repressing the protein kinase A (PKA) pathway and histone deacetylase-1 (HDA-1) (Jia et al. ). Created with BioRender.com
Paper: CTP synthase: the hissing of the cellular serpent. Shallinie Thangadurai, et al. Histochem Cell Biol. 2022 Jul 26 ;158(6):517-534. PMC9314535, F4
Pathway figure: CTP synthase: the hissing of the cellular serpent
